alpha-meroacyl-pks13-ks (cpd28374) in ModelSEED biochemistry

MetaCyc alpha-meroacyl-pks13-ks

Formed in:
- alpha-meroacyl-pks13 <=> alpha-meroacyl-pks13-ks (rxn26680, EC 2.1.1.-)
Consumed in:
- 2-carboxyl-cerotoyl-pks13 + alpha-meroacyl-pks13-ks <=> CO2 + 3-oxo-C78-alpha-mycolate-pks13 (rxn26714, EC 2.1.1.-)